A drug

[Properties]
  Formula: C2532H3854N672O711S16
  Exact mass: 55562.1608
  Mol weight: 55596.83
  Type: Peptide Enzyme replacement therapy product
  Sequence: ARPCIPKSFG YSSVVCVCNA TYCDSFDPPT FPALGTFSRY ESTRSGRRME LSMGPIQANH TGTGLLLTLQ PEQKFQKVKG FGGAMTDAAA LNILALSPPA QNLLLKSYFS EEGIGYNIIR VPMASCDFSI RTYTYADTPD DFQLHNFSLP EEDTKLKIPL IHRALQLAQR PVSLLASPWT SPTWLKTNGA VNGKGSLKGQ PGDIYHQTWA RYFVKFLDAY AEHKLQFWAV TAENEPSAGL LSGYPFQCLG FTPEHQRDFI ARDLGPTLAN STHHNVRLLM LDDQRLLLPH WAKVVLTDPE AAKYVHGIAV HWYLDFLAPA KATLGETHRL FPNTMLFASE ACVGSKFWEQ SVRLGSWDRG MQYSHSIITN LLYHVVGWTD WNLALNPEGG PNWVRNFVDS PIIVDITKDT FYKQPMFYHL GHFSKFIPEG SQRVGLVASQ KNDLDAVALM HPDGSAVVVV LNRSSKDVPL TIKDPAVGFL ETISPGYSIH TYLWRRQ (Glycosylation site: 19; 59; 146; 270; 462)

[Efficacy]
  Lysosomal storage disease treatment, Enzyme replacement (glucocerebrosidase)

[Diseases]
  Type 1 Gaucher disease

[Targets]
  GBA* [HSA_VAR:2629v1]

[Pathways of the targets]
  Other glycan degradation (hsa00511)
  Sphingolipid metabolism (hsa00600)
  Lysosome biogenesis (hsa04142)

[Networks]
  Sphingolipid degradation (nt06014)

This drug is Velaglucerase alfa (USAN).
KEGG drug D09029
Also called: Velaglucerase alfa (genetical recombination) (JAN); Vpriv (TN)

[Classification]
  Anatomical Therapeutic Chemical (ATC) classification > A ALIMENTARY TRACT AND METABOLISM > A16 OTHER ALIMENTARY TRACT AND METABOLISM PRODUCTS > A16A OTHER ALIMENTARY TRACT AND METABOLISM PRODUCTS > A16AB Enzymes > A16AB10 Velaglucerase alfa
  USP drug classification > Genetic, Enzyme, or Protein Disorder: Replacement, Modifiers, Treatment > Velaglucerase Alfa
  Therapeutic category of drugs in Japan > 3  Agents affecting metabolism > 39  Other agents affecting metabolism > 395  Enzyme preparations > 3959  Others
  Target-based classification of drugs > Enzymes > Hydrolases (EC3) > Glycosidases > GBA* [HSA_VAR:2629v1]
  New drug approvals in the USA [br08319.html] > New molecular entities and new therapeutic biological products
  New drug approvals in Europe [br08329.html] > European public assessment reports (EPAR) authorised medicine
  New drug approvals in Japan [br08318.html] > Drugs with new active ingredients
  New drug approvals in the USA, Europe and Japan [br08328.html] > Approval dates by FDA, EMA and PMDA
  Pharmacogenomic biomarkers [br08341.html] > Germline mutations in genetic disorder treatments

[Comment]
  Therapeutic category: 3959
  ATC code: A16AB10
  Product: D09029<JP/US>

[Cross-references]
  CAS: 884604-91-5
  PubChem: 96025712
